Text mining of the figure suggests these Homo sapiens genes: FOXP3, CD4, GATA3, IL13

Caption: Showing a putative Th17/Treg/Th1/Th2 regulatory axis. TH0 differentiation pathway indicating cytokines that induce Th17, Treg, T1, T2, differentiation, and major cytokine production; based on []
Paper: The interplay between Th17 and T-regulatory responses as well as adipokines in the progression of non-alcoholic fatty liver disease. Magdalena Świderska, et al. Clin Exp Hepatol. 2017 Sep;3(3):127-134. PMC5649483, F1
Pathway figure: Showing a putative Th17/Treg/Th1/Th2 regulatory axis
